Causal activity model. Organism: Danio rerio.

1. activity of cftr [mutant phenotype: PMID 32849617]
   is causally upstream of or within innate immune response [mutant phenotype: PMID 32849617]
Other statements:
- cftr
- innate immune response
- molecular_function

Gene products: cftr

Model: innate immune response enabled by cftr Drer